MNXR195986: tricetin 3',4',5'-O-trimethyltransferase

Reaction: S-adenosyl-L-homocysteine + H(+) + laricitrin = (S)-S-adenosyl-L-methionine + myricetin
Mass and charge balanced.
EC numbers: 2.1.1.169 (tricetin 3',4',5'-O-trimethyltransferase); 2.1.1.267 (flavonoid 3',5'-methyltransferase); 2.1.1.76 (quercetin 3-O-methyltransferase)

The same reaction in each source database:
- SABIO-RK 6390: S-Adenosyl-L-methionine + Myricetin = S-Adenosyl-L-homocysteine + Laricitrin
